MNXR185923: reaction in the MetaNetX namespace

Reaction: taxusin (MNXM5939) + Reduced flavin (MNXM728242) + O2 (MNXM735438) = Flavin (MNXM729101) + 2alpha-hydroxytaxusin (MNXM97388) + H2O (WATER)
Not balanced or not checked.
Compounds:
- taxusin (MNXM5939; chebi:63664), C28H40O8, charge 0, SMILES C=C1[C@@H](OC(C)=O)CC[C@]2(C)[C@@H]1C[C@@H]1C[C@H](OC(C)=O)C(C)=C([C@@H](OC(C)=O)[C@@H]2OC(C)=O)C1(C)C
- Reduced flavin (MNXM728242; seedM:cpd21035), C12H11N4O2*, charge 0, SMILES [*]N1C2=CC(C)=C(C)C=C2NC2C(=O)NC(=O)N=C21
- O2 (MNXM735438; chebi:15379), O2, charge 0, SMILES O=O
- Flavin (MNXM729101; seedM:cpd11630), C12H9N4O2*, charge 0, SMILES [*]N1C2=CC(C)=C(C)C=C2N=C2C(=O)NC(=O)N=C21
- 2alpha-hydroxytaxusin (MNXM97388; chebi:190505), C28H40O9, charge 0, SMILES C=C1[C@@H](OC(C)=O)CC[C@@]2(C)[C@@H](OC(C)=O)[C@H](OC(C)=O)C3=C(C)[C@@H](OC(C)=O)C[C@@H]([C@@H](O)[C@H]12)C3(C)C
- H2O (WATER; mnx:WATER), H2O, charge 0, SMILES [H]O[H]

The same reaction in each source database:
- ModelSEED rxn44764: O2 + Reduced flavin + Taxusin = H2O + H+ + Flavin + 2alpha-hydroxytaxusin
